Pentose and glucuronate interconversion in Escherichia coli (strain ATCC 8739 / DSM 1576 / NBRC 3972 / NCIMB 8545 / WDCM 00012 / Crooks)

Class: Carbohydrate metabolism

Member: Altronate oxidoreductase, gene uxaB (EcolC_2137), UniProt B1IRT9, EC 1.1.1.58
  D-altronate + NAD(+) = keto-D-tagaturonate + NADH + H(+) [RHEA:17813]
  Evidence for the pathway: by sequence model
Member: Uronate isomerase, gene uxaC (EcolC_0608), UniProt B1IRM5, EC 5.3.1.12
  D-glucuronate = D-fructuronate [RHEA:13049]
  aldehydo-D-galacturonate = keto-D-tagaturonate [RHEA:27702]
  Evidence for the pathway: by sequence model
Member: Mannonate dehydratase, gene uxuA (EcolC_3742), UniProt B1ISA3, EC 4.2.1.8
  D-mannonate = 2-dehydro-3-deoxy-D-gluconate + H2O [RHEA:20097]
  Cofactors: Fe(2+), Mn(2+)
  Evidence for the pathway: by sequence model
